ferulate and sinapate biosynthesis

Organisms with evidence: Arabidopsis thaliana col
Source: MetaCyc

Reactions in order:
1. coniferaldehyde + a reduced [NADPH-hemoprotein reductase] + oxygen => 5-hydroxy-coniferaldehyde + an oxidized [NADPH-hemoprotein reductase] + H2O (EC 1.14.14.-; RXN-1142)
   enzyme: coniferyl aldehyde 5-hydroxylase [Arabidopsis thaliana], encoded by CYP84A1 (At4g36220)
2. S-adenosyl-L-methionine + 5-hydroxy-coniferaldehyde => H+ + S-adenosyl-L-homocysteine + sinapaldehyde (EC 2.1.1.68; RXN-1143)
   enzyme: 5-hydroxy coniferaldehyde o-methyltransferase, gene not recorded
   enzyme: 5-hydroxy coniferaldehyde o-methyltransferase [Arabidopsis thaliana], encoded by OMT1
3. sinapaldehyde + NADP+ + H2O => 2 H+ + sinapate + NADPH (EC 1.2.1.-; RXN-8014)
   enzyme: sinapaldehyde:NAD(P)+ oxidoreductase, gene not recorded (protein hydroxycinnamaldehyde dehydrogenase)
   enzyme: sinapaldehyde:NAD(P)+ oxidoreductase [Arabidopsis thaliana], encoded by REF1
4. coniferaldehyde + NAD(P)+ + H2O => ferulate + NAD(P)H + 2 H+ (EC 1.2.1.68; RXN-1241)
   enzyme: coniferaldehyde:NAD(P)+ oxidoreductase, gene not recorded (protein hydroxycinnamaldehyde dehydrogenase)
   enzyme: coniferaldehyde:NAD(P)+ oxidoreductase [Arabidopsis thaliana], encoded by REF1

Genes (3): CYP84A1, OMT1, REF1

Identifier: PWY-5168
Pathway class: Cinnamate Biosynthesis
Linked pathways: sinapaldehyde -> phenylpropanoid biosynthesis; coniferaldehyde -> phenylpropanoid biosynthesis; sinapate -> sinapate ester biosynthesis
Expected taxonomic range: Spermatophyta
References: PMID 9721273, 14503002, 11967091, 12381722, 15161961, 11960740, 10468559, 8972602, 14729911, 10430877, 11429408

Summary:
General Background

The formation of the free hydroxycinnamic acids such as caffeate, ferulate and sinapate has long been thought to derive through a series of hydroxylation and methylation reactions at the phenolic ring of cinnamic acid (free phenylpropanoid acid biosynthesis) [Baucher98]. However, intensive research directed towards the biosynthesis of phenylpropanoids has led to a significant change of the layout and interconnectivity of this central pathway (phenylpropanoid biosynthesis) giving rise to the biosynthesis of a vast variety of major secondary metabolites such as flavonoids, lignins, lignans, stilbenes and aurones [Lewis99] [PMID 11960740] [PMID 14503002].

The discovery of new enzymes involved in the metabolic sequence of phenyplpropanoids caused the revision of the pathway generating ferulate and sinapate (this pathway) which constitute precursors for e.g. hydroxycinnamic esters (sinapate ester biosynthesis) the main secondary metabolites found in the mustard family [PMID 8972602].

About This Pathway

The main stream in the phenylpropanoid pathway has been demonstrated to lead from p-coumarate to the various monolignols via coumaroyl-CoA and coniferyl aldehyde as the main branching intermediates (phenylpropanoid biosynthesis). The phenylpropanoid 3-hydroxylation resulting in the formation of 3,4-hydroxylated phenylpropanoids and their further metabolization has been shown to involve hydroxycinnamoyl-CoA esters as substrates [PMID 11429408] [PMID 11967091] [PMID 12381722] [PMID 15161961] whereas 5-hydroxylation and 5-methylation occur on the level of hydroxycinnamaldehydes and/or hydroxycinnamyl alcohols [PMID 10468559] [PMID 10430877].

The formation of the free phenylpropanoid acids ferulate and sinapate is catalyzed via the oxidation of the corresponding cinnamaldehydes as proposed earlier [PMID 10468559]. The gene (REF1) encoding the enzyme catalyzing the reaction, i.e. cinnamaldehyde dehydrogenase was characterized in Arabidopsis thaliana [PMID 14729911] and shown to possess both coniferyl aldehyde- and sinapyl aldehyde dehydrogenase activity. This enzymatic activity has been found earlier in bacteria where coniferyl aldehyde was converted to ferulate [PMID 9721273].
